Organisms with evidence: Hedera helix, Persea americana, Homo sapiens, Saccharomyces cerevisiae, Arabidopsis thaliana
Source: MetaCyc

Reaction steps:
1. a stearoyl-[acp] + 2 reduced ferredoxin [iron-sulfur] cluster + oxygen + 2 H+ => an oleoyl-[acp] + 2 oxidized ferredoxin [iron-sulfur] cluster + 2 H2O (EC 1.14.19.2)
   enzyme: stearoyl-[acyl-carrier-protein] 9-desaturase [Hedera helix], encoded by DES4 (Q4KN79)
   enzyme: palmytoyl-[acp] 9-desaturase [Persea americana], encoded by FAB2 (Q9SEK6); cofactors: binuclear non-heme iron cluster; activated by catalase
2. an oleoyl-[acp] + H2O => a soluble [acyl-carrier protein] + oleate + H+ (EC 3.1.2.14)
   enzyme: S-oleoyl-[fatty acid synthase] thioesterase [Homo sapiens], encoded by OLAH (Q9NV23); located in cytosol, cytoplasm
3. oleate + coenzyme A + ATP => oleoyl-CoA + AMP + diphosphate (EC 6.2.1.3)
   enzyme: acyl-CoA synthetase [Saccharomyces cerevisiae], encoded by FAA2 (YER015W); located in peroxisomal membrane
   enzyme: oleate:CoA ligase [Arabidopsis thaliana], encoded by LACS9 (At1g77590); located in plastid envelope
   enzyme: oleate:CoA ligase (AMP-forming) [Homo sapiens], encoded by ACSL1 (P33121)

Genes (6): DES4, FAB2, OLAH, FAA2, LACS9, ACSL1

Pathway name: oleate biosynthesis I (plants)

Identifier: PWY-5147
Synonyms: stearoyl-ACP desaturation pathway
Pathway class: Oleate Biosynthesis
Part of: superpathway of fatty acid biosynthesis II (plant)
Linked pathways: a stearoyl-[acp] -> stearate biosynthesis II (bacteria and plants)
Expected taxonomic range: Viridiplantae; Euglenozoa
